One subsystem of Published model iJS747, a genome-scale metabolic model of Geobacter sulfurreducens PCA: 2 reactions and 2 genes.
The model file names no subsystems; reactions are grouped by the subsystem or pathway that their identifiers have in BiGG, VMH, KEGG or MetaCyc, so a group may be only a fragment of its pathway.

reaction | equation | compartment | EC | gene rule | PMID
galactose-1-phosphate uridylyltransferase | gal1p + h + utp ⇌ ppi + udpgal | cytoplasm | 2.7.7.10, 2.7.7.64 | GSU3256 | -
UTP-glucose-1-phosphate uridylyltransferase | g1p + h + utp ⇌ ppi + udpg | cytoplasm | - | GSU0859 | -

Genes: GSU3256, GSU0859

Subsystem: Galactose metabolism